Curated chemical-gene interactions, Comparative Toxicogenomics Database
Organism: Sus scrofa

The compound results in increased expression of mRNA:
- CYP11A1 (PMID 11226075)

Interactions in context:
- the compound promotes the reaction [Cholera Toxin results in increased expression of CYP11A1 mRNA] (PMID 11226075)

Compound: Methoxychlor (MeSH D008731)
